tandospirone
organism not stated, Comparative Toxicogenomics Database, MeSH C055267

Interactions in context:
- tandospirone binds to and results in increased activity of HTR1A protein (PMID 11070179, 11889759, 17644482)
